sex comb on midleg-like protein 2
KEGG ortholog K11465
Symbol: SCML2

[Pathways]
- Polycomb repressive complex (map03083)

[Functional classification]
- KEGG Orthology (KO) > Brite Hierarchies > Protein families: genetic information processing > Chromosome and associated proteins
- Chromosome and associated proteins > Eukaryotic type > Histone modification proteins > Polycomb repressive complex (PRC) and associated proteins > Canonical PRC1 (PRC1.2/1.4) > PRC1.4 specific proteins

[Genes in model organisms]
- Homo sapiens (human): SCML2
- Mus musculus (house mouse): Scml2
- Rattus norvegicus (rat): Scml2
- Danio rerio (zebrafish): wu:fj80f12, scml2

[References]
- Santiveri CM et al. The malignant brain tumor repeats of human SCML2 bind to peptides containing monomethylated lysine. J Mol Biol 382:1107-12 (2008) doi:10.1016/j.jmb.2008.07.081
